MNXR149654: R06695

Reaction: (S)-DNPA (MNXM6021) = 5-deoxy-dihydrokalafungin (MNXM730789)
Not balanced or not checked.

The same reaction in each source database:
- ModelSEED rxn04527 (R06695): 2 H+ + (S)-DNPA = 5-Deoxodihydrokalafungin
